Polyurethane foam (USAN)
KEGG drug D05570
Also called: Ostamer (TN)

[Efficacy]
  Prosthetic aid (internal bone splint)

[Comment]
  Same as: C19598

[Cross-references]
  CAS: 9009-54-5
  PubChem: 47207234
  ChEBI: 82586
  NIKKAJI: J335.612D
